Sntn (MGI:MGI:3045373)
Organism: Mus musculus
Type: Gene Ontology causal activity model

Annotated activities:
- Sntn has no recorded biological process [no data found: GO_REF:0000015]
Other statements:
- Sntn (located in cilium) [direct assay: PMID 29916806]